# FOXO3-YWHAZ complex
Organism: Homo sapiens
Complex Portal accession: CPX-1147
Also called: FOXO3-14-3-3ZETA; FOXO3A-14-3-3ZETA

Complex formation promotes nuclear export of FOXO3 and increases the half-life of phosphorylated FOXO3 in the cytoplasm. The 14-3-3 zeta /YWHAZ-FOXO3 complex thus down-regulates FOXO3-mediated transcription of genes encoding anti-proliferative and pro-apoptotic proteins and attenuates anti-viability cellular processes in response to growth factors.

Properties: YWHAZ:FOXO3 complex formation is dependent upon growth-factor stimulated FOXO3 phosphorylation

Gene Ontology: negative regulation of transcription from RNA polymerase II promoter (GO:0000122)

Components:
- FOXO3 (Forkhead box protein O3, UniProt O43524)
- YWHAZ (14-3-3 protein zeta/delta, UniProt P63104)

Evidence: physical interaction evidence used in manual assertion (ECO:0000353); intact:EBI-15098123
References: PMID 11864996, PMID 21621563, PMID 10102273